Proposed mechanisms of IL-6-induced LCN2 via NF-kB and STAT3 pathway in inflammation-associated cancer development
Lipocalin 2 potentially contributes to tumorigenesis from colitis via IL-6/STAT3/NF-κB signaling pathway. Se Lim Kim, et al. Biosci Rep. 2022 May 27;42(5):BSR20212418. PMC9109459, F7

Schematic representation of the proposed mechanisms of IL-6-induced LCN2 via NF-kB and STAT3 pathway in inflammation-associated cancer development

Text mining of the figure suggests these Homo sapiens genes: NFKB1, RELA, SYT1, GORASP1, WNK1, IL6, STAT3, LCN2
